2-(9Z-octadecenoyl)-sn-glycero-3-phosphoethanolamine + (9Z)-octadecenoyl-CoA = 1,2-di-(9Z-octadecenoyl)-sn-glycero-3-phosphoethanolamine + CoA
Rhea reaction RHEA:86883

Left side:
- 2-(9Z-octadecenoyl)-sn-glycero-3-phosphoethanolamine [2-oleoyl-sn-glycero-3-phosphoethanolamine zwitterion]: CHEBI:76088; formula C23H46NO7P, charge 0; SMILES CCCCCCCC/C=C\CCCCCCCC(=O)O[C@H](CO)COP(=O)([O-])OCC[NH3+]
- (9Z)-octadecenoyl-CoA [oleoyl-CoA(4−)]: CHEBI:57387; formula C39H64N7O17P3S, charge -4; SMILES CCCCCCCC/C=C\CCCCCCCC(=O)SCCNC(=O)CCNC(=O)[C@H](O)C(C)(C)COP(=O)([O-])OP(=O)([O-])OC[C@H]1O[C@@H](n2cnc3c(N)ncnc32)[C@H](O)[C@@H]1OP(=O)([O-])[O-]
Right side:
- 1,2-di-(9Z-octadecenoyl)-sn-glycero-3-phosphoethanolamine [1,2-dioleoyl-sn-glycero-3-phosphoethanolamine zwitterion]: CHEBI:74986; formula C41H78NO8P, charge 0; SMILES CCCCCCCC/C=C\CCCCCCCC(=O)OC[C@H](COP(=O)([O-])OCC[NH3+])OC(=O)CCCCCCC/C=C\CCCCCCCC
- CoA [coenzyme A(4−)]: CHEBI:57287; formula C21H32N7O16P3S, charge -4; SMILES CC(C)(COP(=O)([O-])OP(=O)([O-])OC[C@H]1O[C@@H](n2cnc3c(N)ncnc32)[C@H](O)[C@@H]1OP(=O)([O-])[O-])[C@@H](O)C(=O)NCCC(=O)NCCS
Reaction SMILES (left to right): CCCCCCCC/C=C\CCCCCCCC(=O)O[C@H](CO)COP(=O)([O-])OCC[NH3+].CCCCCCCC/C=C\CCCCCCCC(=O)SCCNC(=O)CCNC(=O)[C@H](O)C(C)(C)COP(=O)([O-])OP(=O)([O-])OC[C@H]1O[C@@H](N2C=NC3=C2N=CN=C3N)[C@H](O)[C@@H]1OP(=O)([O-])[O-]>>CCCCCCCC/C=C\CCCCCCCC(=O)OC[C@H](COP(=O)([O-])OCC[NH3+])OC(=O)CCCCCCC/C=C\CCCCCCCC.CC(C)(COP(=O)([O-])OP(=O)([O-])OC[C@H]1O[C@@H](N2C=NC3=C2N=CN=C3N)[C@H](O)[C@@H]1OP(=O)([O-])[O-])[C@@H](O)C(=O)NCCC(=O)NCCS
Status: approved, chemically balanced.
Specific form of: a 2-acyl-sn-glycero-3-phosphoethanolamine + a fatty acyl-CoA = a 1,2-diacyl-sn-glycero-3-phosphoethanolamine + CoA (RHEA:70599)

Enzymes curated in Swiss-Prot (2 proteins, 2 organisms):
- Homo sapiens (Human): LPCAT4, Lysophospholipid acyltransferase LPCAT4 (Q643R3; physiological direction left-to-right; experimental; PMID:41740885)
- Mus musculus (Mouse): Lpcat4, Lysophospholipid acyltransferase LPCAT4 (Q6NVG1; physiological direction left-to-right; by similarity)

Literature: PMID:41740885
